Candidate Homo sapiens genes, from OCR of the figure and alias matching: RUNX2, SLC26A4

Caption: (A) The carotenoid biosynthetic pathway in plants. Enzymatic conversions are shown by arrows with the enzymes involved in each reaction. GGPPS: Geranyl-Geranyl Pyrophosphate Synthase; PSY: Phytoene Synthase; PDS: Phytoene Desaturase; ζ-ISO: ζ-carotene Isomerase; ZDS: ζ-carotene Desaturase; CRTISO: Carotenoid Isomerase; Z-ISO: ζ-carotene isomerase, LCYB: Lycopene β-cyclase; LCYE: Lycopene ε-cyclase; B-CHX: β-carotene Hydroxylases; E-CHX: ε-carotene Hydroxylases; ZEP: ZeaxanthinEpoxidase; VDE: Violaxanthin de-epoxidase; NSY: Neoxanthin synthase, CCD: Carotenoid cleavage dioxygenase; NCED: 9-cis-epoxycarotenoid dioxygenase. (B) Lycopene β-cyclase Reaction. The LCYB enzyme transforms one molecule of lycopene into one molecule of β-carotene or α-carotene (together with LCYE) using NADPH as cofactor.
Paper: Levels of Lycopene β-Cyclase 1 Modulate Carotenoid Gene Expression and Accumulation in Daucus carota . Juan Camilo Moreno, et al. PLoS One. 2013;8(3):e58144. PMC3612080, F1
Pathway figure: Levels of Lycopene Beta-Cyclase 1 Modulate Carotenoid Gene Expression and Accumulation in Daucus carota
